sodium arsenate
Diopatra neapolitana, Comparative Toxicogenomics Database, MeSH C009277

Effects on cell and tissue processes:
- sodium arsenate results in increased glutathione derivative biosynthetic process, in Tissues (PMID 27349727)
- sodium arsenate affects glutathione metabolic process, in Tissues (PMID 27349727)
- [sodium arsenate affects glutathione metabolic process] which results in decreased abundance of Glutathione, in Tissues (PMID 27349727)
- [sodium arsenate affects glutathione metabolic process] which results in increased abundance of Glutathione Disulfide, in Tissues (PMID 27349727)
- sodium arsenate results in increased lipid oxidation, in Tissues (PMID 27349727)
- [sodium arsenate results in increased lipid oxidation] which results in increased abundance of Malondialdehyde, in Tissues (PMID 27349727)
- sodium arsenate results in increased positive regulation of catalase activity, in Tissues (PMID 27349727)
- sodium arsenate results in increased positive regulation of superoxide dismutase activity, in Tissues (PMID 27349727)
- sodium arsenate affects regulation of glycogen metabolic process, in Tissues (PMID 27349727)
- [sodium arsenate affects regulation of glycogen metabolic process] which results in increased abundance of Glycogen, in Tissues (PMID 27349727)
- sodium arsenate affects regulation of protein metabolic process, in Tissues (PMID 27349727)
- sodium arsenate results in decreased tissue regeneration, in Tissues (PMID 27349727)
